DRD1 (dopamine receptor D1)
Signalling relations curated in SPIKE. Organism: Homo sapiens.

Member of: Rhodopsin-alpha (family)
Upstream: MIR504 inhibits (-) DRD1 [Huang 2009, PMID 19135651]
Upstream: ZIC2 regulates (effect not stated) DRD1 by transcription regulation [Hwang 2001, PMID 11390978]
Interacts with: ADORA1 (IP) [PMID 16713569]; EPB41L2 (IP) [PMID 16713569]